NADH-ubiquinone oxidoreductase chain 5 (gene ND5, UniProt B1NZB7, BMDBP00349)

Organism: Bos taurus
Type: enzyme
General function: Energy production and conversion
Specific function: Core subunit of the mitochondrial membrane respiratory chain NADH dehydrogenase (Complex I) that is believed to belong to the minimal assembly required for catalysis. Complex I functions in the transfer of electrons from NADH to the respiratory chain. The immediate electron acceptor for the enzyme is believed to be ubiquinone.

Associated metabolites
NAD; Ubiquinol; QH2; NADH; Ubiquinone; Ubiquinol-6